Cholinesterase Inhibitors
Homo sapiens, Comparative Toxicogenomics Database, MeSH D002800

Cholinesterase Inhibitors results in decreased activity of protein:
- ACHE (PMID 20167211)

Cholinesterase Inhibitors binds to protein:
- BCHE (PMID 22922115)

Interactions in context:
- Cholinesterase Inhibitors binds to and results in decreased activity of ACHE protein (PMID 27551891)
- Cholinesterase Inhibitors inhibits the reaction [ACHE protein results in increased hydrolysis of Acetylthiocholine] (PMID 22922115)
- pralidoxime inhibits the reaction [Cholinesterase Inhibitors binds to and results in decreased activity of ACHE protein] (PMID 27551891)
- Cholinesterase Inhibitors binds to and results in decreased activity of BCHE protein (PMID 27551891)
- Cholinesterase Inhibitors inhibits the reaction [BCHE protein results in increased hydrolysis of Butyrylthiocholine] (PMID 22922115)
- pralidoxime inhibits the reaction [Cholinesterase Inhibitors binds to and results in decreased activity of BCHE protein] (PMID 27551891)

Effects on cell and tissue processes:
- Cholinesterase Inhibitors results in increased peptidyl-serine modification (PMID 27551891)
- pralidoxime inhibits the reaction [Cholinesterase Inhibitors results in increased peptidyl-serine modification] (PMID 27551891)
